MNXR161643: Phospholipid: diacylglycerol acyltransferase (14:0/20:5(5Z,8Z,11Z,14Z,17Z)/20:5(5Z,8Z,11Z,14Z,17Z))

Reaction: 1,2-Diacyl-sn-glycerol(14:0/20:5(5Z,8Z,11Z,14Z,17Z)) + Phosphatidylethanolamine(14:0/20:5(5Z,8Z,11Z,14Z,17Z)) = Triacylglycerol (14:0/20:5(5Z,8Z,11Z,14Z,17Z)/20:5(5Z,8Z,11Z,14Z,17Z)) + 1-tetradecanoyl-sn-glycero-3-phosphoethanolamine
Not balanced or not checked.

The same reaction in each source database:
- BiGG PLDAGAT_MYRS_EPA_EPA_PE_9_c (Phospholipid: diacylglycerol acyltransferase (14:0/20:5(5Z,8Z,11Z,14Z,17Z)/20:5(5Z,8Z,11Z,14Z,17Z))): 1-Acyl-sn-glycero-3-phosphoethanolamine (n-C14:0) + Triacylglycerol (14:0/20:5(5Z,8Z,11Z,14Z,17Z)/20:5(5Z,8Z,11Z,14Z,17Z)) = 1,2-Diacyl-sn-glycerol(14:0/20:5(5Z,8Z,11Z,14Z,17Z)) + Phosphatidylethanolamine(14:0/20:5(5Z,8Z,11Z,14Z,17Z))
